Ligand: TNFRSF13C
Organism: Homo sapiens
Protein name: Tumor necrosis factor receptor superfamily member 13C

Receptors in cell-cell communication lists:
- LILRB2 (Leukocyte immunoglobulin-like receptor subfamily B member 2): listed by Cellinker (via LIANA)